EC 1.11.1.24: thioredoxin-dependent peroxiredoxin (BRENDA) (part 5 of 6)
Reaction: 2 R'-SH +

Protein in Rhizobium etli: O69777 [Dombrecht 2005]
Natural substrates and products in Rhizobium etli: constitutive expression of prxS confers enhanced survival and growth to Rhizobium etli in presence of H2O2. Defence of Rhizobium etli bacteroids against oxidative stress involves a complexly regulated atypical 2-Cys peroxiredoxin [Dombrecht 2005]
Substrates and products in Rhizobium etli: H2O2 + dithiothreitol -> H2O + oxidized dithiothreitol [Dombrecht 2005]; H2O2 + reduced thioredoxin -> H2O + oxidized thioredoxin [Dombrecht 2005]
KM in Rhizobium etli: 0.062 mM for H2O2 [Dombrecht 2005]
Source tissue in Rhizobium etli: bacteroid (the enzyme is strongly expressed under microaerobic conditions and during the sambiotic interaction with Phaseolus vulgaris) [Dombrecht 2005]
Variants in Rhizobium etli: C156S (no peroxidase activity) [Dombrecht 2005]; C56S (no peroxidase activity) [Dombrecht 2005]; C81S (although the PrxS C81S mutant protein can be overexpressed and purified under denaturing conditions, it is not possible to obtain any active C81S PrxS. the C81S mutant is prone to inclusion body formation) [Dombrecht 2005]
Subunits in Rhizobium etli: x * 20080, calculated from sequence [Dombrecht 2005]
Molecular weight in Rhizobium etli: 20080 Da (x * 20080, calculated from sequence) [Dombrecht 2005]
pI in Rhizobium etli: 5.3 (calculated from sequence) [Dombrecht 2005]
Cloning in Rhizobium etli: expression in Escherichia coli [Dombrecht 2005]

Protein in Thermotoga maritima: studied in [Barbey 2008]; TM_0807 (Q9WZR4) [Anusevicius 2012, Lakhal 2011]
Cofactors in Thermotoga maritima: thioredoxin [Barbey 2008]
kcat/KM in Thermotoga maritima: characterized quinone- and nitroreductase reactions of a hybrid peroxiredoxin-nitroreductase protein, that consists of a FMN-containing nitroreductase domain fused to a peroxiredoxin domain [Anusevicius 2012]
Expression in Thermotoga maritima: up-regulated (72-fold upregulation is induced by a short oxygen exposure) [Lakhal 2011]
Variants in Thermotoga maritima: peroxiredoxin-nitroreductase hybrid enzyme that consists of a FMN-containing nitroreductase domain fused to a peroxiredoxin domain [Anusevicius 2012]
Subunits in Thermotoga maritima: hexamer (trimer of homodimers , X-ray crystallography) [Barbey 2008]
Crystal structure in Thermotoga maritima: sitting drop vapour diffusion method with 1.8 M ammonium sulfate, 0.1 M Tris-HCl pH 8.5, 7.5% (v/v) ethylene glycol [Barbey 2008]
Cloning in Thermotoga maritima: expressed in Escherichia coli BL21(DE3) cells [Barbey 2008]
Purification in Thermotoga maritima: ammonium sulfate precipitation, ACA44 gel filtration, and DEAE Sephacel column chromatography [Barbey 2008]
Names used in Thermotoga maritima: Prx (belongs to the group of 1-Cys peroxiredoxins, Prx from Thermotoga maritima is part of a natural hybrid protein constituted of two moieties: a peroxiredoxin domain at the N-terminus and a nitroreductase domain at the C-terminus) [Barbey 2008]; alkyl hydroperoxide reductase [Lakhal 2011]; TM0807 [Lakhal 2011]

Protein in Branchiostoma belcheri tsingtauense: Q5XUI0 [Liao 2017]
Substrates and products in Branchiostoma belcheri tsingtauense: H2O2 + dithiothreitol -> H2O + oxidized dithiothreitol (no activity with glutathione) [Liao 2017]
Function in Branchiostoma belcheri tsingtauense: physiological function (the enzyme plays an antioxidant role in vivo and helps cells survive the oxidative stress. It might participate in innate immunity) [Liao 2017]
Localisation in Branchiostoma belcheri tsingtauense: cytoplasm [Liao 2017]
Source tissue in Branchiostoma belcheri tsingtauense: gastrula (TPx1 is expressed in all developmental stages, with the highest level in gastrula) [Liao 2017]; gill (the enzyme is expressed in all adult amphioxus tissues except testis, with the highest level found in the gill) [Liao 2017]; ovary (high expression) [Liao 2017]
Subunits in Branchiostoma belcheri tsingtauense: dimer (2 * 24000, existed as a dimer under non-reducing conditions, and is dissociated into monomers by dithiothreitol. It might predominantly exist in oligomeric form, SDS-PAGE) [Liao 2017]
Molecular weight in Branchiostoma belcheri tsingtauense: 22150 Da (calculated from sequence) [Liao 2017]; 24000 Da (SDS-PAGE) [Liao 2017]
pI in Branchiostoma belcheri tsingtauense: 7.3 (calculated from sequence) [Liao 2017]
Cloning in Branchiostoma belcheri tsingtauense: expressed with a polyhistidine-tag in Escherichia coli [Liao 2017]
Names used in Branchiostoma belcheri tsingtauense: TPx1 [Liao 2017]

Protein in Babesia microti: studied in [Zhang 2020]
Substrates and products in Babesia microti: H2O2 + ferrithiocyanate -> H2O + ? [Zhang 2020]
Function in Babesia microti: drug target (the enzyme is a possible drug target for the development of strategies to control Babesia microti infection) [Zhang 2020]; physiological function (the enzyme plays an important role in defense against oxidative stress) [Zhang 2020]
Expression in Babesia microti: down-regulated (when incubated with chloroquine diphosphate salt for 24 h in vitro, the expression of BmTPx-Q shows a marked downward trend with the increase of drug concentration) [Zhang 2020]
Localisation in Babesia microti: cytoplasm [Zhang 2020]
Source tissue in Babesia microti: merozoite [Zhang 2020]
Subunits in Babesia microti: monomer (1 * 22300, calculated from sequence) [Zhang 2020]
Molecular weight in Babesia microti: 22300 Da (calculated from sequence) [Zhang 2020]
pI in Babesia microti: 9.18 (calculated from sequence) [Zhang 2020]
Cloning in Babesia microti: expression in Escherichia coli [Zhang 2020]
Names used in Babesia microti: BmTPx-Q [Zhang 2020]

Protein in Helicobacter pylori: ahpC (P21762) [Baker 2001]; studied in [Trujillo 2008]
Natural substrates and products in Helicobacter pylori: the enzyme plays a critical role in defending the organism against oxygen toxicity [Baker 2001]
Substrates and products in Helicobacter pylori: H2O2 + reduced thioredoxin -> H2O + oxidized thioredoxin [Baker 2001, Trujillo 2008]; H2O2 + tryparedoxin -> H2O + oxidized tryparedoxin [Trujillo 2008]; peroxynitrite + paredoxin -> ? [Trujillo 2008]; tert-butyl hydroperoxide + peroxynitrite -> ? [Trujillo 2008]
Cofactors in Helicobacter pylori: thioredoxin [Trujillo 2008]
Cloning in Helicobacter pylori: expression in Escherichia coli [Baker 2001]
Names used in Helicobacter pylori: AhpC [Baker 2001, Trujillo 2008]; thioredoxin-dependent alkyl hydroperoxide reductase [Baker 2001]

Protein in Brassica rapa: C2C-Prx (Q9SQJ4) (subsp. pekinensis) [Cheong 1999]
Substrates and products in Brassica rapa: NADPH + H2O2 -> NADP+ + H2O [Cheong 1999]
Source tissue in Brassica rapa: leaf (the gene is predominantly expressed in leaf tissue of seedlings) [Cheong 1999]; the mRNA is generally expressed in most tissues of mature plant, except root [Cheong 1999]
Variants in Brassica rapa: DELTA66-273 (the mutant enzyme prevents the inactivation of glutamine synthetase and the DNA cleavage in the metal-catalyzed oxidation system. In the yeast thioredoxin system containing thioredoxin reductase, thioredoxin, and NADPH, the DELTAC2C-Prx exhibits peroxidase activity on H2O2) [Cheong 1999]
Subunits in Brassica rapa: dimer (2 * 22000, mutant enzyme DELTA66-273 migrates as a dimer under non-reducing SDS-PAGE) [Cheong 1999]; monomer (1 * 22000, mutant enzyme DELTA66-273 migrates as a monomer under reducing conditions) [Cheong 1999]
Molecular weight in Brassica rapa: 22000 Da (1 * 22000, mutant enzyme DELTA66-273 migrates as a monomer under reducing conditions) [Cheong 1999]; 22000 Da (2 * 22000, mutant enzyme DELTA66-273 migrates as a dimer under non-reducing SDS-PAGE) [Cheong 1999]
Cloning in Brassica rapa: expression of N-terminally truncated enzyme in Escherichia coli, DELTA66-273 [Cheong 1999]
Names used in Brassica rapa: 2Cys-peroxiredoxin [Cheong 1999]

Protein in Psoroptes ovis: B6V3F6 (sheep scab mite) [McNair 2009]
Substrates and products in Psoroptes ovis: H2O2 + reduced thioredoxin -> H2O + oxidized thioredoxin [McNair 2009]
Cofactors in Psoroptes ovis: thioredoxin [McNair 2009]
Source tissue in Psoroptes ovis: mouth [McNair 2009]; pharynx [McNair 2009]; stomach (stomach lining) [McNair 2009]
Molecular weight in Psoroptes ovis: 23000 Da (SDS-PAGE) [McNair 2009]; 23400 Da (calculated from amino acid sequence) [McNair 2009]
Cloning in Psoroptes ovis: expressed in Escherichia coli BL21 CodonPlus (DE3)-RIL cells [McNair 2009]
Names used in Psoroptes ovis: thioredoxin peroxidase [McNair 2009]; Tpx [McNair 2009]

Protein in Echinococcus multilocularis: EmTRX (Q86M52) [Guo 2021]
Substrates and products in Echinococcus multilocularis: dithiothreitol + H2O2 -> H2O + oxidized dithiothreitol [Guo 2021]
Function in Echinococcus multilocularis: physiological function (the enzyme can protect DNA from oxidative damages. The enzyme plays a critical role in oxidative stresses and M2 macrophage polarization) [Guo 2021]
Localisation in Echinococcus multilocularis: vesicle (exosome-like vesicles) [Guo 2021]
Source tissue in Echinococcus multilocularis: germ layer (high expression) [Guo 2021]; protoscolex [Guo 2021]
Cloning in Echinococcus multilocularis: expressed in Escherichia coli Rosetta (DE3) cells [Guo 2021]
Purification in Echinococcus multilocularis: Ni-Sepharose column chromatography [Guo 2021]
Names used in Echinococcus multilocularis: thioredoxin peroxidase [Guo 2021]; Tpx [Guo 2021]; TPx-1 [Guo 2021]

Protein in Taenia solium: studied in [Molina-Lopez 2006]
Substrates and products in Taenia solium: cumene hydroperoxide + reduced thioredoxin -> ? [Molina-Lopez 2006]; H2O2 + reduced thioredoxin -> H2O + oxidized thioredoxin [Molina-Lopez 2006]
Source tissue in Taenia solium: cysticercus (tegumentary and muscle cells) [Molina-Lopez 2006]; integument [Molina-Lopez 2006]; muscle cell (of cysticercus) [Molina-Lopez 2006]
Subunits in Taenia solium: dimer (2 * 22000, the homodimeric oxidized enzyme form is reduced to a monomeric form by thioredoxin and by dithiothreitol and is converted to a homodimeric oxidized form by H2O2, SDS-PAGE) [Molina-Lopez 2006]
Molecular weight in Taenia solium: 22000 Da (2 * 22000, the homodimeric oxidized enzyme form is reduced to a monomeric form by thioredoxin and by dithiothreitol and is converted to a homodimeric oxidized form by H2O2, SDS-PAGE) [Molina-Lopez 2006]
Cloning in Taenia solium: expression in Escherichia coli [Molina-Lopez 2006]
Names used in Taenia solium: Ts2-CysPrx [Molina-Lopez 2006]

Protein in Trypanosoma brucei: studied in [Trujillo 2008]
Substrates and products in Trypanosoma brucei: H2O2 + reduced thioredoxin -> H2O + oxidized thioredoxin [Trujillo 2008]; H2O2 + tryparedoxin -> H2O + oxidized tryparedoxin [Trujillo 2008]; peroxynitrite + paredoxin -> ? [Trujillo 2008]; tert-butyl hydroperoxide + peroxynitrite -> ? [Trujillo 2008]
Cofactors in Trypanosoma brucei: thioredoxin [Trujillo 2008]
Localisation in Trypanosoma brucei: cytosol [Trujillo 2008]
Names used in Trypanosoma brucei: Prx [Trujillo 2008]; tryparedoxin peroxidase [Trujillo 2008]; TXNPx [Trujillo 2008]

Protein in Baylisascaris schroederi: studied in [Li 2017]
Function in Baylisascaris schroederi: drug target (the enzyme is unsuitable as a diagnostic antigen for baylisascariasis in pandas) [Li 2017]
Source tissue in Baylisascaris schroederi: egg (the enzyme is mainly localized in the muscle, eggs, gut wall, uterus wall and hypodermis) [Li 2017]; gut wall (the enzyme is mainly localized in the muscle, eggs, gut wall, uterus wall and hypodermis) [Li 2017]; hypodermis (the enzyme is mainly localized in the muscle, eggs, gut wall, uterus wall and hypodermis) [Li 2017]; muscle (the enzyme is mainly localized in the muscle, eggs, gut wall, uterus wall and hypodermis) [Li 2017]; uterus (the enzyme is mainly localized in the muscle, eggs, gut wall, uterus wall and hypodermis) [Li 2017]
Molecular weight in Baylisascaris schroederi: 21600 Da [Li 2017]
Names used in Baylisascaris schroederi: thioredoxin peroxidase [Li 2017]; Tpx [Li 2017]

Protein in Caenorhabditis elegans: prdx-3 (Q21824), prdx-2 (Q8IG31) [Olahova 2008]
Substrates and products in Caenorhabditis elegans: H2O2 + reduced thioredoxin -> H2O + oxidized thioredoxin [Olahova 2008]
Cofactors in Caenorhabditis elegans: thioredoxin [Olahova 2008]
Source tissue in Caenorhabditis elegans: intestine [Olahova 2008]
Molecular weight in Caenorhabditis elegans: 20000 Da (reduced PRDX-2, SDS-PAGE) [Olahova 2008]; 20000 Da (reduced PRDX-3, SDS-PAGE) [Olahova 2008]
Oxidation stability in Caenorhabditis elegans: PRDX-2 is sensitive to hydrogen peroxide-induced oxidation, after treatment with 5.0 mM H2O2, reduced PRDX-2 is replaced with a hyperoxidized monomeric form and an additional peroxide-induced PRDX-2 disulfide [Olahova 2008]
Names used in Caenorhabditis elegans: PRDX-2 (a 2-Cys peroxiredoxin) [Olahova 2008]; PRDX-3 (a 2-Cys peroxiredoxin) [Olahova 2008]

Protein in Chilo suppressalis: A0A2S0RQP8 [Cao 2018]
Substrates and products in Chilo suppressalis: H2O2 + dithiothreitol -> H2O + oxidized dithiothreitol [Cao 2018]
Function in Chilo suppressalis: physiological function (CsTPX3 is involved in the defense against oxidative stress) [Cao 2018]
Expression in Chilo suppressalis: up-regulated (exposure to various oxidative stressors, such as cold (8°C), heat (35°C), bacteria (Escherichia coli), and insecticides (chlorpyrifos and lambda-cyhalothrin), significantly upregulates transcription of CsTpx3) [Cao 2018]
Source tissue in Chilo suppressalis: larva (expressed most highly during the fifth-instar larval stage) [Cao 2018]; midgut (transcripts are most abundant in the midgut) [Cao 2018]
Cloning in Chilo suppressalis: recombinant CsTPX3 protein is expressed in Escherichia coli [Cao 2018]
Names used in Chilo suppressalis: thioredoxin peroxidase [Cao 2018]; Tpx3 [Cao 2018]

Protein in Hordeum vulgare: var. Gerbel [Konig 2002]
Natural substrates and products in Hordeum vulgare: the midpoint redox potential of -315 mV places 2-Cys Prx reduction after Calvin cycle activation and before switching the male valve for export of excess reduction equivalents to the cytosol. The activity of the enzyme is also linked to chloroplastic NAD(P)H metabolism. Saline-stress-induced oligomerization of the enzyme triggers membrane attachment and allows for detoxification of peroxides at the site of production in immediate vicinity of the thylakoid membrane [Konig 2002]
Substrates and products in Hordeum vulgare: H2O2 + reduced thioredoxin -> H2O + oxidized thioredoxin (thioredoxin from Escherichia coli and thioredoxin f and m from spinach) [Konig 2002]
Localisation in Hordeum vulgare: chloroplast [Konig 2002]; thylakoid (reversible binding of the oligomeric form of the enzyme to the thylakoid membrane) [Konig 2002]
Source tissue in Hordeum vulgare: leaf [Konig 2002]
Names used in Hordeum vulgare: 2-Cys peroxiredoxin [Konig 2002]; 2-Cys Prx [Konig 2002]

Protein in Rhodospirillum rubrum: studied in [Jonsson 2008]
Substrates and products in Rhodospirillum rubrum: H2O2 + reduced dithiothreitol -> H2O + oxidized dithiothreitol [Jonsson 2008]
Cofactors in Rhodospirillum rubrum: thioredoxin [Jonsson 2008]
Variants in Rhodospirillum rubrum: C102S (activity is similar to the wild type enzyme) [Jonsson 2008]; C48S (reduced activity) [Jonsson 2008]; C48S/C102S (reduced activity) [Jonsson 2008]
Cloning in Rhodospirillum rubrum: expressed in Escherichia coli BL21(DE3)pLysS cells [Jonsson 2008]
Names used in Rhodospirillum rubrum: Ahp (peroxiredoxin activity is located within the carboxyl-terminal AhpC/thiol-specific antioxidant domain (Ahp) of Rhodospirillum rubrum adenylyltransferase GlnE) [Jonsson 2008]

Protein in Corynebacterium glutamicum: Cgl2489 (Q8NMS6) [Su 2018]
Function in Corynebacterium glutamicum: malfunction (the lack of prxQ gene results in enhanced cell sensitivity, increased ROS accumulation, and elevated protein carbonylation levels under adverse stress conditions) [Su 2018]; physiological function (the enzyme plays an important role in defense against oxidative stress) [Su 2018]
Expression in Corynebacterium glutamicum: up-regulated (SigH activates prxQ expression by directly binding to the prxQ promoter) [Su 2018]
Subunits in Corynebacterium glutamicum: monomer [Su 2018]
Names used in Corynebacterium glutamicum: ncgl2403 [Su 2018]; PrxQ [Su 2018]; thioredoxin-dependent peroxiredoxin Q [Su 2018]

Protein in Aquifex aeolicus: aq_858 (O67024) [Liu 2018]
Subunits in Aquifex aeolicus: dodecamer (12 * 27000, SDS-PAGE) [Liu 2018]
Molecular weight in Aquifex aeolicus: 480000 Da (gel filtration) [Liu 2018]
Crystal structure in Aquifex aeolicus: hanging drop vapor diffusion method [Liu 2018]
Cloning in Aquifex aeolicus: expressed in Escherichia coli C43(DE3) cells [Liu 2018]
Purification in Aquifex aeolicus: Ni-NTA resin column chromatography and gel filtration [Liu 2018]
Names used in Aquifex aeolicus: AhpC2 [Liu 2018]; alkyl hydroperoxide reductase [Liu 2018]

Protein in Babesia bovis: studied in [Tanaka 2009]
Localisation in Babesia bovis: cytoplasm [Tanaka 2009]
Source tissue in Babesia bovis: merozoite [Tanaka 2009]
Cloning in Babesia bovis: expressed in Escherichia coli BL21 cells [Tanaka 2009]
Purification in Babesia bovis: glutathione-Sepharose column chromatography, gel filtration [Tanaka 2009]
Names used in Babesia bovis: Prx [Tanaka 2009]; TPx-1 (a 2-Cys peroxiredoxin) [Tanaka 2009]

Protein in Staphylococcus aureus: tpx (Q2FXL3) [Bhattacharyya 2009]
Function in Staphylococcus aureus: physiological function (the enzyme plays a major role in the reponse of the bacterium to oxidative stress) [Bhattacharyya 2009]
Crystal structure in Staphylococcus aureus: purified recombinant enzyme, hanging drop vapour diffusion method, 0.002 ml of 60 mg/ml protein in 10 mM Tris-HCl, pH 8.0, 50 mM NaCl, 2 mM DTT, are mixed with 0.002 ml of 2 M ammonium sulfate, 0.1 M Na HEPES, pH 7.0, 2% v/v PEG 400, 25°C, 2 days, X-ray diffraction structur determination and analysis at 2.3 A resolution [Bhattacharyya 2009]
Cloning in Staphylococcus aureus: expression of His-tagged enzyme in Escherichia coli [Bhattacharyya 2009]
Purification in Staphylococcus aureus: recombinant His-tagged enzyme from Escherichia coli by nickle affinity chromatography and gel filtration [Bhattacharyya 2009]
Names used in Staphylococcus aureus: atypical two-cysteine peroxidase [Bhattacharyya 2009]; SAOUHSC_01822 [Bhattacharyya 2009]

Protein in Ascaris suum: Q9NL98 [Tsuji 2000]
Natural substrates and products in Ascaris suum: the enzyme might function as a major antioxidant enzyme in Ascaris suum [Tsuji 2000]
Subunits in Ascaris suum: x * 21589, calculation from nucleotide sequence [Tsuji 2000]
Molecular weight in Ascaris suum: 21589 Da (x * 21589, calculation from nucleotide sequence) [Tsuji 2000]
pI in Ascaris suum: 6 (calculation from nucleotide sequence) [Tsuji 2000]
Names used in Ascaris suum: AsPrx [Tsuji 2000]

Protein in Sus scrofa: studied in [Manandhar 2009]
Source tissue in Sus scrofa: seminiferous tubule [Manandhar 2009]; spermatozoon (expressed in the postacrosomal sheath region) [Manandhar 2009]
Molecular weight in Sus scrofa: 20000 Da (SDS-PAGE) [Manandhar 2009]
Names used in Sus scrofa: peroxiredoxin 2 [Manandhar 2009]; PRDX2 [Manandhar 2009]

Protein in Brassica rapa subsp. oleifera: C2C-Prx (Q9SQJ4) [Kim 2012]
Substrates and products in Brassica rapa subsp. oleifera: enzyme has dual functions as peroxidase and as a molecular chaperone. Presence prevents aggregation of malate dehydrogenase as a molecular chaperone [Kim 2012]
Localisation in Brassica rapa subsp. oleifera: chloroplast [Kim 2012]; cytoplasm [Kim 2012]
Source tissue in Brassica rapa subsp. oleifera: seed (transcript is not detected in the seeds, but its expression level increases at germination and is maintained thereafter) [Kim 2012]
Names used in Brassica rapa subsp. oleifera: C2C-Prx [Kim 2012]

Protein in Leptospira interrogans: studied in [Luo 2018]
Substrates and products in Leptospira interrogans: thioredoxin + H2O2 -> thioredoxin disulfide + 2 H2O (the ability of AhpC in reducing hydrogen peroxide is depend on the thioredoxin/thioredoxin reductase system. Cys47 (a peroxidatic cysteine) and Cys167 (a resolving cysteine) were critical to maintaining the enzymatic activity of AhpC) [Luo 2018]
Function in Leptospira interrogans: physiological function (AhpC of Leptospira interrogans is a thioredoxin-dependent peroxiredoxin that plays an important role in protecting Leptospira interrogans against oxidative stress in macrophages) [Luo 2018]
Cloning in Leptospira interrogans: successfully expressed in a prokaryotic expression system [Luo 2018]
Names used in Leptospira interrogans: AhpC [Luo 2018]; alkyl hydroperoxide reductase subunit C [Luo 2018]

Protein in Trichoderma reesei QM6a: TRIREDRAFT_47136 (G0RHF8) [Adriani 2021]
Substrates and products in Trichoderma reesei QM6a: 2 thioredoxin + H2O2 -> thioredoxin disulfide + 2 H2O [Adriani 2021]; 2 thioredoxin + tert-butyl hydroperoxide -> thioredoxin disulfide + H2O + tert-butyl alcohol [Adriani 2021]; H2O2 + pyrogallol -> ? [Adriani 2021]; no activity with glutathione [Adriani 2021]; tert-butyl hydroperoxide + reduced thioredoxin -> tert-butanol + oxidized thioredoxin + H2O [Adriani 2021]

Protein in Trichomonas vaginalis: studied in [Puetz 2005]
Localisation in Trichomonas vaginalis: hydrogenosome [Puetz 2005]
Subunits in Trichomonas vaginalis: x * 18000, calculated from sequence [Puetz 2005]
Molecular weight in Trichomonas vaginalis: 18000 Da (x * 18000, calculated from sequence) [Puetz 2005]
pI in Trichomonas vaginalis: 8.9 (calculated from sequence) [Puetz 2005]

Protein in Schistosoma mansoni: studied in [Donnelly 2008]
Natural substrates and products in Schistosoma mansoni: peroxiredoxin induces the expression of Ym1 in macrophages and the development of Th2 immune responses, peroxiredoxin activates macrophages independently of interleukin-4 and interleukin-13 [Donnelly 2008]
Cloning in Schistosoma mansoni: expressed in Escherichia coli [Donnelly 2008]
Purification in Schistosoma mansoni: nickel-chelate affinity column chromatography [Donnelly 2008]
Names used in Schistosoma mansoni: Prx [Donnelly 2008]

Protein in Plasmodium vivax: studied in [Qiu 2012]
Subunits in Plasmodium vivax: dimer (2 * 23702, mass spectroscopy, reduced monomer) [Qiu 2012]
Molecular weight in Plasmodium vivax: 23702 Da (2 * 23702, mass spectroscopy, reduced monomer) [Qiu 2012]; 47460 Da (mass spectroscopy, oxidized dimer) [Qiu 2012]
Crystal structure in Plasmodium vivax: isoform PvTrx-Px1, in reduced and oxidized form, to 2.45 and 2.5 A resolution. The structures contain the typical thioredoxin-fold found in known peroxiredoxins. There is a central 7-stranded beta-sheet sandwiched by alpha1 and alpha4 on one side and alpha2, alpha3, and alpha5 on the other side. Isoform Trx-Px1 is a H2O2-sensitive peroxiredoxin [Qiu 2012]

Protein in Plasmodium yoelii: Q7RSE5 (isoform peroxiredoxin 1) [Qiu 2012]
Subunits in Plasmodium yoelii: dimer (2 * 23534, mass spectroscopy, reduced monomer) [Qiu 2012]
Molecular weight in Plasmodium yoelii: 23534 Da (2 * 23534, mass spectroscopy, reduced monomer) [Qiu 2012]; 47070 Da (mass spectroscopy, oxidized dimer) [Qiu 2012]
Crystal structure in Plasmodium yoelii: isoform Trx-Px1, in oxidized form, to 2.2 A resolution. The structure contains the typical thioredoxin-fold found in known peroxiredoxins. There is a central 7-stranded beta-sheet sandwiched by alpha1 and alpha4 on one side and alpha2, alpha3, and alpha5 on the other side. Isoform Trx-Px1 is a H2O2-sensitive peroxiredoxin [Qiu 2012]

Protein in Brassica rapa subsp. pekinensis: PrxII (Q9XF72) [Kim 2012]
Localisation in Brassica rapa subsp. pekinensis: chloroplast [Kim 2012]; cytoplasm [Kim 2012]
Source tissue in Brassica rapa subsp. pekinensis: seed (transcript level is low at the seed stage, rapidly increases for 10 days after imbibitions, and gradually disappears thereafter) [Kim 2012]
Names used in Brassica rapa subsp. pekinensis: C-PrxII [Kim 2012]

Protein in Escherichia coli K12: bcp (P0AE52) [Jeong 2000]
Natural substrates and products in Escherichia coli K12: thioredoxin + linoleic acid hydroperoxide -> thioredoxin disulfide + H2O + linoleic acid (the enzyme defends against oxidative stress through decomposition of hydroperoxide) [Jeong 2000]
Substrates and products in Escherichia coli K12: thioredoxin + H2O2 -> thioredoxin disulfide + 2 H2O (the Vmax/Km value is about 5fold lower than the Vmax/Km value linoleic acid hydroperoxide) [Jeong 2000]; thioredoxin + linoleic acid hydroperoxide -> thioredoxin disulfide + H2O + linoleic acid [Jeong 2000]; thioredoxin + tert-butyl hydroperoxide -> thioredoxin disulfide + H2O + tert-butyl alcohol (the Vmax/Km value is about 14fold lower than the Vmax/Km value linoleic acid hydroperoxide) [Jeong 2000]

References:
[Tsuji 2000] Tsuji, N.; Kasuga-Aoki, H.; Isobe, T.; Yoshihara, S. Cloning and characterisation of a peroxiredoxin from the swine roundworm Ascaris suum (2000), Int. J. Parasitol., 30, 125-128.
[Baker 2001] Baker, L.M.; Raudonikiene, A.; Hoffman, P.S.; Poole, L.B. Essential thioredoxin-dependent peroxiredoxin system from Helicobacter pylori: genetic and kinetic characterization (2001), J. Bacteriol., 183, 1961-1973.
[Cheong 1999] Cheong, N.E.; Choi, Y.O.; Lee, K.O.; Kim, W.Y.; Jung, B.G.; Chi, Y.H.; Jeong, J.S.; Kim, K.; Cho, M.J.; Lee, S.Y. Molecular cloning, expression, and functional characterization of a 2Cys-peroxiredoxin in Chinese cabbage (1999), Plant Mol. Biol., 40, 825-834.
[Konig 2002] Konig, J.; Baier, M.; Horling, F.; Kahmann, U.; Harris, G.; Schurmann, P.; Dietz, K.J. The plant-specific function of 2-Cys peroxiredoxin-mediated detoxification of peroxides in the redox-hierarchy of photosynthetic electron flux (2002), Proc. Natl. Acad. Sci. USA, 99, 5738-5743.
[Molina-Lopez 2006] Molina-Lopez, J.; Jimenez, L.; Ochoa-Sanchez, A.; Landa, A. Molecular cloning and characterization of a 2-Cys peroxiredoxin from Taenia solium (2006), J. Parasitol., 92, 796-802.
[Puetz 2005] Puetz, S.; Gelius-Dietrich, G.; Piotrowski, M.; Henze, K. Rubrerythrin and peroxiredoxin: two novel putative peroxidases in the hydrogenosomes of the microaerophilic protozoon Trichomonas vaginalis (2005), Mol. Biochem. Parasitol., 142, 212-223.
[Dombrecht 2005] Dombrecht, B.; Heusdens, C.; Beullens, S.; Verreth, C.; Mulkers, E.; Proost, P.; Vanderleyden, J.; Michiels, J. Defence of Rhizobium etli bacteroids against oxidative stress involves a complexly regulated atypical 2-Cys peroxiredoxin (2005), Mol. Microbiol., 55, 1207-1221.
[Barbey 2008] Barbey, C.; Rouhier, N.; Haouz, A.; Navaza, A.; Jacquot, J.P. Overproduction, purification, crystallization and preliminary X-ray analysis of the peroxiredoxin domain of a larger natural hybrid protein from Thermotoga maritima (2008), Acta Crystallogr. Sect. F, 64, 29-31.
[Jonsson 2008] Jonsson, A.; Teixeira, P.F.; Nordlund, S. A novel peroxiredoxin activity is located within the C-terminal end of Rhodospirillum rubrum adenylyltransferase (2008), J. Bacteriol., 190, 434-437.
[Manandhar 2009] Manandhar, G.; Miranda-Vizuete, A.; Pedrajas, J.R.; Krause, W.J.; Zimmerman, S.; Sutovsky, M.; Sutovsky, P. Peroxiredoxin 2 and peroxidase enzymatic activity of mammalian spermatozoa (2009), Biol. Reprod., 80, 1168-1177.
[Donnelly 2008] Donnelly, S.; Stack, C.M.; ONeill, S.M.; Sayed, A.A.; Williams, D.L.; Dalton, J.P. Helminth 2-Cys peroxiredoxin drives Th2 responses through a mechanism involving alternatively activated macrophages (2008), FASEB J., 22, 4022-4032.
[Trujillo 2008] Trujillo, M.; Ferrer-Sueta, G.; Radi, R. Kinetic studies on peroxynitrite reduction by peroxiredoxins (2008), Methods Enzymol., 441, 173-196.
[Tanaka 2009] Tanaka, M.; Sakurai, T.; Yokoyama, N.; Inoue, N.; Kawazu, S. Cloning and characterization of peroxiredoxin in Babesia bovis (2009), Parasitol. Res., 105, 1473-1477.
[McNair 2009] McNair, C.M.; Nisbet, A.J.; Billingsley, P.F.; Knox, D.P. Molecular characterization, expression and localization of a peroxiredoxin from the sheep scab mite, Psoroptes ovis (2009), Parasitology, 136, 453-460.
[Olahova 2008] Olahova, M.; Taylor, S.R.; Khazaipoul, S.; Wang, J.; Morgan, B.A.; Matsumoto, K.; Blackwell, T.K.; Veal, E.A. A redox-sensitive peroxiredoxin that is important for longevity has tissue- and stress-specific roles in stress resistance (2008), Proc. Natl. Acad. Sci. USA, 105, 19839-19844.
[Bhattacharyya 2009] Bhattacharyya, S.; Dutta, D.; Ghosh, A.K.; Das, A.K. Cloning, overexpression, purification, crystallization and preliminary X-ray diffraction analysis of an atypical two-cysteine peroxiredoxin (SAOUHSC_01822) from Staphylococcus aureus NCTC 8325 (2009), Acta Crystallogr. Sect. F, 65, 1113-1115.
[Qiu 2012] Qiu, W.; Dong, A.; Pizarro, J.C.; Botchkarsev, A.; Min, J.; Wernimont, A.K.; Hills, T.; Hui, R.; Artz, J.D. Crystal structures from the Plasmodium peroxiredoxins: new insights into oligomerization and product binding (2012), BMC Struct. Biol., 12, 002.
[Kim 2012] Kim, S.Y.; Jung, Y.J.; Shin, M.R.; Park, J.H.; Nawkar, G.M.; Maibam, P.; Lee, E.S.; Kim, K.S.; Paeng, S.K.; Kim, W.Y.; Lee, K.O.; Yun, D.J.; Kang, C.H.; Lee, S.Y. Molecular and functional properties of three different peroxiredoxin isotypes in Chinese cabbage (2012), Mol. Cells, 33, 27-33.
[Anusevicius 2012] Anusevicius, A.; Miseviciene, L.; Sarlauskas, J.; Rouhier, N.; Jacquot, J.; Cenas, N. Quinone- and nitroreductase reactions of Thermotoga maritima peroxiredoxin-nitroreductase hybrid enzyme (2012), Arch. Biochem. Biophys., 528, 50-56 .
[Lakhal 2011] Lakhal, R.; Auria, R.; Davidson, S.; Ollivier, B.; Durand, M.; Dolla, A.; Hamdi, M.; Combet-Blanc, Y. Oxygen uptake rates in the hyperthermophilic anaerobe Thermotoga maritima grown in a bioreactor under controlled oxygen exposure Clues to its defence strategy against oxidative stress (2011), Arch. Microbiol., 193, 429-438 .
[Jeong 2000] Jeong, W.; Cha, M.K.; Kim, I.H. Thioredoxin-dependent hydroperoxide peroxidase activity of bacterioferritin comigratory protein (BCP) as a new member of the thiol-specific antioxidant protein (TSA)/alkyl hydroperoxide peroxidase C (AhpC) family (2000), J. Biol. Chem., 275, 2924-2930 .
[Cao 2018] Cao, Y.; Yang, Q.; Tu, X.H.; Li, S.G.; Liu, S. Molecular characterization of a typical 2-Cys thioredoxin peroxidase from the Asiatic rice borer Chilo suppressalis and its role in oxidative stress (2018), Arch. Insect Biochem. Physiol., 99, e21476 .
[Luo 2018] Luo, Y.; Wu, Y.; Munyampundu, J. Role of alkyl hydroperoxide reductase subunit C (AhpC) as a peroxiredoxin in Leptospira interrogans against oxidative stress (2018), Chin. J. Microbiol. Immunol., 38, 193-198 .
[Zhang 2020] Zhang, H.; Wang, Z.; Huang, J.; Cao, J.; Zhou, Y.; Zhou, J. A novel thioredoxin-dependent peroxiredoxin (TPx-Q) plays an important role in defense against oxidative stress and is a possible drug target in Babesia microti (2020), Front. Vet. Sci., 7, 76 .
[Li 2017] Li, Y.; Sun, Y.; Gu, X.; Xie, Y.; Lai, W.; Jing, B.; Peng, X.; Yang, G. Prokaryotic expression and serodiagnostic potential of glyceraldehyde-3-phosphate dehydrogenase and thioredoxin peroxidase from Baylisascaris schroederi (2017), Genes (Basel), 8, 293 .
[Liao 2017] Liao, J.; Wang, K.; Yao, W.; Yi, X.; Yan, H.; Chen, M.; Lan, X. Cloning, expression and antioxidant activity of a thioredoxin peroxidase from Branchiostoma belcheri tsingtaunese (2017), PLoS ONE, 12, e0175162 .
[Su 2018] Su, T.; Si, M.; Zhao, Y.; Liu, Y.; Yao, S.; Che, C.; Chen, C. A thioredoxin-dependent peroxiredoxin Q from Corynebacterium glutamicum plays an important role in defense against oxidative stress (2018), PLoS ONE, 13, e0192674 .
[Liu 2018] Liu, W.; Liu, A.; Gao, H.; Wang, Q.; Wang, L.; Warkentin, E.; Rao, Z.; Michel, H.; Peng, G. Structural properties of the peroxiredoxin AhpC2 from the hyperthermophilic eubacterium Aquifex aeolicus (2018), Biochim. Biophys. Acta, 1862, 2797-2805 .
[Adriani 2021] Adriani, P.P.; de Paiva, F.C.R.; de Oliveira, G.S.; Leite, A.C.; Sanches, A.S.; Lopes, A.R.; Dias, M.V.B.; Chambergo, F.S. Structural and functional characterization of the glutathione peroxidase-like thioredoxin peroxidase from the fungus Trichoderma reesei (2021), Int. J. Biol. Macromol., 167, 93-100 .
[Guo 2021] Guo, X.; Zhang, J.; Li, R.; Li, H.; He, X.; Wang, S.; Wang, Z.; Harandi, M.F.; Hu, J.; Zheng, Y. Molecular cloning and functional characterization of a thioredoxin peroxidase gene in Echinococcus multilocularis (2021), Mol. Biochem. Parasitol., 245, 111408 .